EPB41L4B (erythrocyte membrane protein band 4.1 like 4B)
Signalling relations curated in SPIKE. Organism: Homo sapiens.

- Interacts with: IKBKE [PMID 14743216]